Pyruvate metabolism in Kluyveromyces lactis NRRL Y-1140
Subsystem of OptFlux repository model iOD907, a genome-scale metabolic model of Kluyveromyces lactis NRRL Y-1140. It holds 10 reactions and 12 genes.

1. R02527 C4 ((R)-Lactaldehyde+NAD+<=>Methylglyoxal+NADH+H+) (00399), EC 1.1.1.79
   C00003 NAD+ + C00937 (R)-Lactaldehyde <-> C00004 NADH + C00546 Methylglyoxal + C00080 H+  (mitochondrial)
   Genes: GOR1_KLULA_KLLA0C02167g
   KEGG R02527

2. R02260 C4 ((S)-Lactaldehyde+NADP+<=>Methylglyoxal+NADPH+H+) (00494), EC 1.2.1.49
   C00006 NADP+ + C00424 (S)-Lactaldehyde <-> C00546 Methylglyoxal + C00005 NADPH + C00080 H+  (mitochondrial)
   Genes: KAR_KLULA_KLLA0F05775g
   KEGG R02260

3. R02530 C4 ((R)-S-Lactoylglutathione<=>Glutathione+Methylglyoxal) (00614), EC 4.4.1.5
   C03451 (R)-S-Lactoylglutathione <-> C00546 Methylglyoxal + C00051 Glutathione  (mitochondrial)
   Genes: GLO1_KLULA_KLLA0F06226g
   KEGG R02530

4. R01736 C4 ((R)-S-Lactoylglutathione+H2O<=>Glutathione+(R)-Lactate) (00417), EC 3.1.2.6
   C00001 H2O + C03451 (R)-S-Lactoylglutathione <-> C00256 (R)-Lactate + C00051 Glutathione  (mitochondrial)
   Genes: GLO4_KLULA_KLLA0F16016g
   KEGG R01736

5. R00197 C4 ((R)-Lactate+2Ferricytochromec=>Pyruvate+2Ferrocytochromec+2H+) (00794), EC 1.1.2.4
   C00256 (R)-Lactate + 2 C00125_Ferricytochrome c_C42H44FeN8O8S2R4 -> 2 C00126_Ferrocytochrome c_C42H44FeN8O8S2R4 + 2 C00080 H+ + C00022 Pyruvate  (mitochondrial)
   Genes: DLD1A_KLULA_KLLA0D03344g or DLD1B_KLULA_KLLA0B01397g or DLD1_KLLA0E19691g or DLD2_KLLA0F05753g
   KEGG R00197

6. R00205 C3 (Methylglyoxal+NADP++H2O=>Pyruvate+NADPH+H+) (00493), EC 1.2.1.49
   C00001 H2O + C00546 Methylglyoxal + C00006 NADP+ -> C00005 NADPH + C00080 H+ + C00022 Pyruvate  (cytoplasmic)
   Genes: KAR_KLULA_KLLA0F05775g
   KEGG R00205

7. R00217 C3 (Oxaloacetate=>Pyruvate+CO2) (00729), EC 1.1.1.38, 1.1.1.40, 4.1.1.3
   C00036 Oxaloacetate -> C00011 CO2 + C00022 Pyruvate  (cytoplasmic)
   Genes: MAE1_KLULA_KLLA0E18635g
   KEGG R00217

8. R00196 C4 ((S)-Lactate+2Ferricytochromec=>Pyruvate+2Ferrocytochromec+2H+) (00793), EC 1.1.2.3
   C00186 (S)-Lactate + 2 C00125_Ferricytochrome c_C42H44FeN8O8S2R4 -> 2 C00126_Ferrocytochrome c_C42H44FeN8O8S2R4 + 2 C00080 H+ + C00022 Pyruvate  (mitochondrial)
   Genes: CYB2A_KLULA_KLLA0B14795g or CYB2_KLLA0D02640g
   KEGG R00196

9. R00227 C3 (Acetyl-CoA+H2O=>CoA+Acetate) (01400), EC 3.1.2.1
   C00001 H2O + C00024 Acetyl-CoA -> C00010 CoA + C00033 Acetate  (cytoplasmic)
   Genes: ACH1_KLLA0E10561g
   KEGG R00227

10. R00217 C4 (Oxaloacetate=>Pyruvate+CO2) (01734), EC 1.1.1.38
   C00036 Oxaloacetate -> C00011 CO2 + C00022 Pyruvate  (mitochondrial)
   Genes: MAE1_KLULA_KLLA0E18635g
   KEGG R00217

Genes: GOR1_KLULA_KLLA0C02167g, GLO4_KLULA_KLLA0F16016g, KAR_KLULA_KLLA0F05775g, GLO1_KLULA_KLLA0F06226g, MAE1_KLULA_KLLA0E18635g, CYB2A_KLULA_KLLA0B14795g, CYB2_KLLA0D02640g, DLD1A_KLULA_KLLA0D03344g, DLD1B_KLULA_KLLA0B01397g, DLD1_KLLA0E19691g, DLD2_KLLA0F05753g, ACH1_KLLA0E10561g